β-alanine biosynthesis II (MetaCyc pathway)

6 reactions in ModelSEED biochemistry, ordered through shared intermediates.

1. ATP + CoA + Propionate <=> PPi + AMP + Propionyl-CoA
  Propanoate:CoA ligase (AMP-forming), rxn00674; EC 6.2.1.1, 6.2.1.17; dG'0 -0.1 +/- 0.0 kcal/mol (openTECR)
2. Propionyl-CoA + ETF-Oxidized <=> Acrylyl-CoA + ETF-Reduced
  PROPCOASYN-RXN.c, rxn20618; EC 1.3.8.-, 1.3.99.3
3. 3-Hydroxypropanoyl-CoA <=> H2O + Acrylyl-CoA
  3-Hydroxypropionyl-CoA hydro-lyase, rxn02181; EC 4.2.1.116, 4.2.1.17; dG'0 0.7 +/- 0.5 kcal/mol (eQuilibrator)
4. H2O + 3-Hydroxypropanoyl-CoA => CoA + H+ + Hydracrylic acid
  R03158, rxn02261; EC 3.1.2.4
5. NAD + Hydracrylic acid <=> NADH + H+ + 3-Oxopropanoate
  3-hydroxypropanoate:NAD+ oxidoreductase, rxn01174; EC 1.1.1.59; dG'0 2.8 +/- 0.0 kcal/mol (openTECR)
6. L-Alanine + 3-Oxopropanoate <=> Pyruvate + beta-Alanine
  L-Alanine:3-oxopropanoate aminotransferase, rxn00656; EC 2.6.1.18; dG'0 1.0 +/- 0.0 kcal/mol (openTECR)

Classes: Coenzyme A Biosynthesis; Other Amino Acid Biosynthesis; Amino Acid Biosynthesis; Cofactor, Prosthetic Group, Electron Carrier, and Vitamin Biosynthesis

Contained in: superpathway of coenzyme A biosynthesis II (plants)